probable transcriptional regulator (PA4831)

Organism: Pseudomonas aeruginosa PAO1
Location: Cytoplasmic
Specific function: DNA binding

Gene Ontology
Function: DNA binding